Organism: Homo sapiens

Regulation collected from pathway and interaction resources:
1. E2F4 (Transcription factor E2F4) regulates transcription of [this gene product] [HTRIdb; PMID 17531812]
2. Binding partners, no direction known: ATXN1 [HPRD, SPIKE; PMID 16713569]

Intercellular roles and location: intracellular

Target: ZCCHC13
Identifier: Q8WW36
Protein name: Zinc finger CCHC domain-containing protein 13